MNXR177548: RXN-9703.c

Reaction: (9Z,12Z)-octadecadienoate + NAD(P)H + O2 = NAD(P) + (12R,13S)-epoxy-(9Z)-octadecenoate + H2O
Not balanced or not checked.
Compounds:
- (9Z,12Z)-octadecadienoate (MNXM1108069; chebi:30245), C18H31O2, charge -1, SMILES CCCCC/C=C\C/C=C\CCCCCCCC(=O)[O-]
- NAD(P)H (MNXM162231; metacycM:NADH-P-OR-NOP), C21H26N7O14P2*, charge -2, SMILES [*]O[C@@H]1[C@H](O)[C@@H](COP(=O)([O-])OP(=O)([O-])OC[C@H]2O[C@@H](N3C=CCC(C(N)=O)=C3)[C@H](O)[C@@H]2O)O[C@H]1N1C=NC2=C1N=CN=C2N
- O2 (MNXM735438; chebi:15379), O2, charge 0, SMILES O=O
- NAD(P) (MNXM137; metacycM:NAD-P-OR-NOP), C21H25N7O14P2*, charge -1, SMILES [*]O[C@@H]1[C@H](O)[C@@H](COP(=O)([O-])OP(=O)([O-])OC[C@H]2O[C@@H]([N+]3=CC=CC(C(N)=O)=C3)[C@H](O)[C@@H]2O)O[C@H]1N1C=NC2=C(N)N=CN=C21
- (12R,13S)-epoxy-(9Z)-octadecenoate (MNXM91839; chebi:194416), C18H31O3, charge -1, SMILES CCCCC[C@@H]1O[C@@H]1C/C=C\CCCCCCCC(=O)[O-]
- H2O (WATER; mnx:WATER), H2O, charge 0, SMILES [H]O[H]
EC numbers: 1.14.13.-

The same reaction in each source database:
- ModelSEED rxn25774 (RXN-9703.c): O2 + H+ + Linoleate + NADH-P-OR-NOP = H2O + Vernolic acid + NAD-P-OR-NOP
- ModelSEED rxn25776 (RXN-9703.v): O2 + H+ + Linoleate + NADH-P-OR-NOP = H2O + Vernolic acid + NAD-P-OR-NOP
